# GNG12
Organism: Homo sapiens
Identifier: Q9UBI6
Protein name: Guanine nucleotide-binding protein G(I)/G(S)/G(O) subunit gamma-12

Regulation collected from pathway and interaction resources:
- PRKCA (Protein kinase C alpha type) acts on GNG12 [PhosphoSite, phosphoELM; PMID 7493986, 9492299]
- RIPK3 (Receptor-interacting serine/threonine-protein kinase 3) acts on GNG12 [PhosphoPoint, SPIKE; PMID 14743216, 17145710]
- AGTR1 (Type-1 angiotensin II receptor) activates GNG12 [SIGNOR; PMID 21289285]
- PTGER3 (Prostaglandin E2 receptor EP3 subtype) activates GNG12 [SIGNOR; PMID 12038972]
- SMO (Protein smoothened) activates GNG12 [SIGNOR; PMID 17251915]
- Signalling regulators without a cited paper, each activates GNG12: BDKRB1, BDKRB2, CHRM2, CHRM3, CHRM4, CHRM5 [Wang]; CHRM1 [KEGG, Wang]; SNRNP35 [KEGG]
- AR (Androgen receptor) regulates transcription of GNG12 [HTRIdb; PMID 20610535]
- E2F4 (Transcription factor E2F4) regulates transcription of GNG12 [HTRIdb; PMID 17531812]
- FOXP3 (Forkhead box protein P3) regulates transcription of GNG12 [HTRIdb; PMID 20554955]
- TRIM28 (Transcription intermediary factor 1-beta) regulates transcription of GNG12 [PAZAR; PMID 17542650]
- Phosphorylation at Ser2 by PRKCA [KEA; PMID 7493986, 9492299]
- Binding partners, no direction known: FHL2 [HuRI, IntAct; PMID 21988832, 25416956, 31515488, 32296183]; GNB4 [HINT, HPRD; PMID 10409705, 12782285]

Intercellular roles and location: intracellular, plasma membrane